Automatic matches of the figure's words to Homo sapiens gene names (unchecked): EMP2, FYN, RHOA, VASP, ILK, CDC42, PTEN, SHE, RAD1, BAD

Caption: Focal adhesion signalling pathway in basal subtype with prognostic implications. The focal adhesion signalling pathway also varies according to the WWOX/HIF1A ratio. Activation of oncogenic pathways such as PI3K-Akt, MAPK, Ras, and ErbB promotes cell survival and proliferation, exacerbating tumour progression. Poor prognosis tumours display elevated expression of genes involved in glycolysis, mesenchymal transition, and immune evasion. Yellow denotes good prognosis, pink denotes poor prognosis, and green indicates genes with unchanged expression
Paper: Prognostic Significance of WWOX/HIF1A Ratio in Cancer Subtypes: Insights into Metabolism, ECM, and EMT. Izabela Baryła, et al. Biology (Basel). 2025 Sep;14(9). PMC12467568, F4
Pathway figure: Focal adhesion signalling pathway in basal subtype with prognostic implications
